MNXR137132: TRANS-RXNAVI-26524.ce.brachyexp.CPD-9569_CPD-9569

Reaction: PMF (MNXM01) [side 1] + alpha-L-sorbopyranose (MNXM1364097) [side 1] = PMF (MNXM01) [side 2] + alpha-L-sorbopyranose (MNXM1364097) [side 2]
Mass and charge balanced. Transport between compartments.

The same reaction in each source database:
- ModelSEED rxn12624 (TRANS-RXNAVI-26524.ce.brachyexp.CPD-9569_CPD-9569; L-Sorbose transport via proton symport): H+ [outside] + L-Sorbose [outside] = H+ [inside] + L-Sorbose [inside]
